BioModels MODEL1608250000: Cardiomyocyte Telomere Damage


Species
- intact: initial 75
- intact_div: initial 0
- one_taf: initial 25
- one_taf_div: initial 0
- two_taf: initial 0
- two_taf_div: initial 0
- three_taf_div: initial 0
- three_taf: initial 0
- four_taf: initial 0
- ROS: initial 100
- Source: initial 1; fixed
- Sink: initial 0; fixed
- div_marker: initial 0

Reactions
1. ROS_production: Source => ROS
   rate = kprodROS * Source
2. ROS_removal: ROS => Sink
   rate = kremROS * ROS
3. Intact_cell_Sphase: intact => intact_div
   rate = kSintact * intact
4. One_taf_cell_Sphase: one_taf => one_taf_div
   rate = kS1taf * one_taf
5. Two_taf_cell_Sphase: two_taf => two_taf_div
   rate = kS2taf * two_taf
6. Three_taf_cell_Sphase: three_taf => three_taf_div
   rate = kS3taf * three_taf
7. Intact_cell_normal_division: intact_div => 2 intact
   rate = kdiv * intact_div
8. One_taf_normal_division: one_taf_div => 2 one_taf
   rate = kdiv * one_taf_div
9. Two_taf_normal_division: two_taf_div => 2 two_taf
   rate = kdiv * two_taf_div
10. Three_taf_normal_division: three_taf_div => 2 three_taf
   rate = kdiv * three_taf_div
11. Intact_cell_damage_division: intact_div => 2 one_taf
   rate = kdamdiv * intact_div
12. One_taf_cell_damage_division: one_taf_div => 2 two_taf
   rate = kdamdiv * one_taf_div
13. Two_taf_cell_damage_division: two_taf_div => 2 three_taf
   rate = kdamdiv * two_taf_div
14. Three_taf_cell_damage_division: three_taf_div => 2 four_taf
   rate = kdamdiv * three_taf_div
15. Intact_cell_death: intact => Sink
   rate = kdeathintact * intact
16. one_taf_cell_death: one_taf => Sink
   rate = kdeath1taf * one_taf
17. two_taf_cell_death: two_taf => Sink
   rate = kdeath2taf * two_taf
18. three_taf_cell_death: three_taf => Sink
   rate = kdeath3taf * three_taf
19. four_taf_cell_death: four_taf => Sink
   rate = kdeath4taf * four_taf

Rules and equations
- kdiv = 1 - kdamdiv
- kdamdiv = kmaxdam * ROS^3 / (khalfdam^3 + ROS^3)

Parameters
kmaxdam = 1; kdeathintact = -4.217; kdeath1taf = -4.217; kdeath2taf = 4.783e-09; kdeath3taf = 4.783e-09; kdeath4taf = 4.783e-09; khalfdam = 100; kSintact = 4.783e-09; kS1taf = 4.783e-09; kS2taf = 4.783e-09; kS3taf = 4.783e-09; kprodROS = 1e-06
kremROS = 1e-10